estrone sulfate
Rattus norvegicus, Comparative Toxicogenomics Database, MeSH C017296

Estrone sulfate results in increased activity of protein:
- Abcc2 (PMID 15904671)

Estrone sulfate results in increased activity of protein modified form:
- Abcc2 (PMID 15904671)

Interactions in context:
- 4-methylumbelliferyl sulfate inhibits the reaction [SLC22A19 protein affects the transport of estrone sulfate] (PMID 16079298)
- Bumetanide inhibits the reaction [SLC22A19 protein affects the transport of estrone sulfate] (PMID 16079298)
- Diclofenac inhibits the reaction [SLC22A19 protein affects the transport of estrone sulfate] (PMID 16079298)
- estradiol sulfate inhibits the reaction [SLC22A19 protein affects the transport of estrone sulfate] (PMID 16079298)
- Furosemide inhibits the reaction [SLC22A19 protein affects the transport of estrone sulfate] (PMID 16079298)
- Ibuprofen inhibits the reaction [SLC22A19 protein affects the transport of estrone sulfate] (PMID 16079298)
- Probenecid inhibits the reaction [SLC22A19 protein affects the transport of estrone sulfate] (PMID 16079298)
- SLC22A19 protein affects the transport of estrone sulfate (PMID 16079298)
- Succinic Acid affects the reaction [SLC22A19 protein affects the transport of estrone sulfate] (PMID 16079298)
- Sulfobromophthalein inhibits the reaction [SLC22A19 protein affects the transport of estrone sulfate] (PMID 16079298)
- 3,4-dihydroxymandelic acid inhibits the reaction [SLC22A8 protein results in increased uptake of estrone sulfate] (PMID 10224140)
- 3,4-Dihydroxyphenylacetic Acid inhibits the reaction [SLC22A8 protein results in increased uptake of estrone sulfate] (PMID 10224140)
- 5-methoxyindoleacetic acid inhibits the reaction [SLC22A8 protein results in increased uptake of estrone sulfate] (PMID 10224140)
- Bumetanide inhibits the reaction [SLC22A8 protein results in increased uptake of estrone sulfate] (PMID 10224140)
- estrone sulfate inhibits the reaction [SLC22A8 protein results in increased uptake of Cimetidine] (PMID 15319347)
- Furosemide inhibits the reaction [SLC22A8 protein results in increased uptake of estrone sulfate] (PMID 10224140)
- hexadecafluoro-nonanoic acid inhibits the reaction [SLC22A8 protein results in increased import of estrone sulfate] (PMID 19915082)
- Homovanillic Acid inhibits the reaction [SLC22A8 protein results in increased uptake of estrone sulfate] (PMID 10224140)
- Indocyanine Green inhibits the reaction [SLC22A8 protein results in increased uptake of estrone sulfate] (PMID 10224140)
- methoxytryptophol inhibits the reaction [SLC22A8 protein results in increased uptake of estrone sulfate] (PMID 10224140)
- Penicillin G inhibits the reaction [SLC22A8 protein results in increased uptake of estrone sulfate] (PMID 10224140)
- perfluorodecanoic acid inhibits the reaction [SLC22A8 protein results in increased import of estrone sulfate] (PMID 19915082)
- perfluoro-n-heptanoic acid inhibits the reaction [SLC22A8 protein results in increased import of estrone sulfate] (PMID 19915082)
- perfluorooctanoic acid inhibits the reaction [SLC22A8 protein results in increased import of estrone sulfate] (PMID 19915082)
- Piroxicam inhibits the reaction [SLC22A8 protein results in increased uptake of estrone sulfate] (PMID 10224140)
- Probenecid inhibits the reaction [SLC22A8 protein results in increased uptake of estrone sulfate] (PMID 10224140)
- SLC22A8 protein affects the transport of estrone sulfate (PMID 16079298)
- SLC22A8 protein results in increased import of estrone sulfate (PMID 19915082)
- SLC22A8 protein results in increased uptake of estrone sulfate (PMID 10224140, 16857889)
- Sulfobromophthalein inhibits the reaction [SLC22A8 protein results in increased uptake of estrone sulfate] (PMID 10224140)
- Vanilmandelic Acid inhibits the reaction [SLC22A8 protein results in increased uptake of estrone sulfate] (PMID 10224140)
- 4-methylumbelliferyl sulfate inhibits the reaction [SLC22A9 protein affects the transport of estrone sulfate] (PMID 18441515)
- Glutarates affects the reaction [SLC22A9 protein affects the transport of estrone sulfate] (PMID 18441515)
- naphthyl sulfate inhibits the reaction [SLC22A9 protein affects the transport of estrone sulfate] (PMID 18441515)
- SLC22A9 protein affects the transport of estrone sulfate (PMID 16079298)
- SLC22A9 protein results in increased uptake of estrone sulfate (PMID 18441515)
- Succinic Acid inhibits the reaction [SLC22A9 protein affects the transport of estrone sulfate] (PMID 18441515)
- perfluorodecanoic acid inhibits the reaction [SLCO1A1 protein results in increased uptake of estrone sulfate] (PMID 19616083)
- perfluorohexanoic acid inhibits the reaction [SLCO1A1 protein results in increased uptake of estrone sulfate] (PMID 19616083)
- perfluoro-n-heptanoic acid inhibits the reaction [SLCO1A1 protein results in increased uptake of estrone sulfate] (PMID 19616083)
- perfluoro-n-nonanoic acid inhibits the reaction [SLCO1A1 protein results in increased uptake of estrone sulfate] (PMID 19616083)
- perfluorooctanoic acid inhibits the reaction [SLCO1A1 protein results in increased uptake of estrone sulfate] (PMID 19616083)
- SLCO1A1 protein results in increased uptake of estrone sulfate (PMID 19616083)

Effects on cell and tissue processes:
- agomelatine inhibits the reaction [[Dietary Fats results in decreased organic anion transport] which results in decreased uptake of estrone sulfate], in Kidney (PMID 34081941)
- [Dietary Fats results in decreased organic anion transport] which results in decreased uptake of estrone sulfate, in Kidney (PMID 34081941)
- Vildagliptin inhibits the reaction [[Dietary Fats results in decreased organic anion transport] which results in decreased uptake of estrone sulfate], in Kidney (PMID 34081941)
